3-[(1E,4R)-4-hydroxycyclohex-2-en-1-ylidene]-2-oxopropanoate (cpd33126) in ModelSEED biochemistry

formula C9H9O4, charge -1, mass 181.168; SMILES O=C([O-])C(=O)/C=C1/C=C[C@H](O)CC1; InChIKey MPMDLNLJFJLITQ-RBSILHGTSA-M

Synonyms: (3E)-3-[(4R)-4-hydroxycyclohex-2-en-1-ylidene]-2-oxopropanoate; 3-[(1E,4R)-4-hydroxycyclohex-2-en-1-ylidene]pyruvate

MetaCyc CPD-17511; ChEBI 84355

Formed in:
- 3-[(4R)-4-hydroxycyclohexa-1,5-dien-1-yl]-2-oxopropanoate <=> 3-[(1E,4R)-4-hydroxycyclohex-2-en-1-ylidene]-2-oxopropanoate (rxn43772)
Consumed in:
- O2 + Donor-H2 + 3-[(1E,4R)-4-hydroxycyclohex-2-en-1-ylidene]-2-oxopropanoate <=> H2O + Acceptor + 3-[(2E,5R)-5-hydroxy-7-oxabicyclo[4.1.0]heptan-2-ylidene]-2-oxopropanoate (rxn44787)